The Reactive Oxygen Species Modulator 1 (Romo1) Family (TC 1.A.111)

Transporter Classification Database family. Class 1: Channels/Pores; subclass 1.A: α-Type Channels. 9 transport systems.

1.A.111.1.1  The MTGM protein of 79 aas and 2 TMSs, a member of the Romo1 family (Zhao et al. 2009).
Example: MTGM of Homo sapiens [Animals]
Protein: ROMO1 (P60602) - Reactive oxygen species modulator 1 - Homo sapiens (Human) - 2 TMS - Mitochondrion inner membrane / Single-pass membrane protein

1.A.111.1.2  MRTM homologue of 108 aas and 2 TMSs.
Example: MTGM of Aspergillus niger [Fungi]
Protein: E2PSV0 - Putative uncharacterized protein An07g06340 - Aspergillus niger (strain CBS 513.88 / FGSC A1513) - 2 TMS

1.A.111.1.3  MTGM homologue of 113 aas and 2 TMSs.
Example: MTGM homologue of Saccharomyces cerevisiae [Fungi]
Protein: MGR2 (Q02889) - Protein MGR2 - Saccharomyces cerevisiae (strain ATCC 204508 / S288c) (Baker's yeast) - 2 TMS - Membrane / Multi-pass membrane protein

1.A.111.1.4  MTGM homologue of 74 aas
Example: MTGM of Glycine max [Plants]
Protein: LOC100798056 (K7L9V3) - Uncharacterized protein - Glycine max (Soybean) - 2 TMS

1.A.111.1.5  Reactive oxygen species modulator 1 homologue, Romo1 family member of 128 aas.
Example: Romo1 of Dictyostelium discoideum [Amoebozoa]
Protein: romo1 (Q54M86) - Reactive oxygen species modulator 1 homolog - Dictyostelium discoideum (Social amoeba) - 2 TMS - Mitochondrion membrane / Single-pass membrane protein

1.A.111.1.6  MTGM protein of 80 aas.
Example: MTGM of Galdieria sulfuraria [Red algae]
Protein: Gasu_57630 (M2XT73) - Uncharacterized protein - Galdieria sulphuraria (Red alga) - 2 TMS

1.A.111.1.7  MTGM homologue of 149 aas
Example: MTGM homologue of Tetrahymena thermophius [Ciliates]
Protein: TTHERM_00760530 (I7MFJ4) - Reactive oxygen species modulator 1 - Tetrahymena thermophila (strain SB210) - 2 TMS

1.A.111.1.8  Uncharacterized protein of 165 aas and 2 TMSs.
Example: UP of Theileria annulata
Protein: Q4U8M1 - Uncharacterized protein - Theileria annulata - 2 TMS

1.A.111.1.9  Uucharacterized putative reactive oxygen species modulator 1 protein of 168 aas and 2 C-terminal TMSs.
Example: UP of Plasmodium falciparum
Protein: ROMO1 (Q8IDG4) - Reactive oxygen species modulator 1, putative - Plasmodium falciparum (isolate 3D7) - 2 TMS